MNXR129996: L-lactate dehydrogenase

Reaction: NADH + 6-amino-2-oxohexanoate = 6-Amino-2-hydroxyhexanoate + NAD(+)
Not balanced or not checked.
Compounds:
- NADH (MNXM10; chebi:57945), C21H27N7O14P2, charge -2, SMILES NC(=O)C1=CN([C@@H]2O[C@H](COP(=O)([O-])OP(=O)([O-])OC[C@H]3O[C@@H](N4C=NC5=C4N=CN=C5N)[C@H](O)[C@@H]3O)[C@@H](O)[C@H]2O)C=CC1
- 6-amino-2-oxohexanoate (MNXM916; chebi:58183), C6H11NO3, charge 0, SMILES [NH3+]CCCCC(=O)C(=O)[O-]
- 6-Amino-2-hydroxyhexanoate (MNXM166614; sabiorkM:25563)
- NAD(+) (MNXM8; chebi:57540), C21H26N7O14P2, charge -1, SMILES NC(=O)C1=CC=C[N+]([C@@H]2O[C@H](COP(=O)([O-])OP(=O)([O-])OC[C@H]3O[C@@H](N4C=NC5=C4N=CN=C5N)[C@H](O)[C@@H]3O)[C@@H](O)[C@H]2O)=C1
EC numbers: 1.1.1.27 (L-lactate dehydrogenase)

The same reaction in each source database:
- SABIO-RK 10739: NADH + H+ + 6-Amino-2-oxohexanoate = NAD+ + 6-Amino-2-hydroxyhexanoate
